Drug metabolism - other enzymes

ModelSEED model template for Gram-negative bacteria, version 7. Each reaction is followed by the functional roles that bring it into a model.

S-Adenosyl-L-methionine + Thiopurine <=> S-Adenosyl-homocysteine + H+ + Thiopurine S-methylether (rxn02629; conditional)
2 H2O + 2 O2 + Mercaptopurine => 2 H2O2 + 6-Thiourate (rxn11763; conditional)
PRPP + Mercaptopurine => PPi + 6-Thioinosine 5'-monophosphate (rxn11765; conditional)
S-Adenosyl-L-methionine + 6-Thioinosine 5'-monophosphate <=> S-Adenosyl-homocysteine + H+ + 6-Methylthioinosine-5'-monophosphate (rxn11767; conditional)
PRPP + 6-Methylmercaptopurine => PPi + 6-Methylthioinosine-5'-monophosphate (rxn11766; conditional)
PRPP + Thioguanine => PPi + 6-Thioguanosine monophosphate (rxn11773; conditional)
S-Adenosyl-L-methionine + 6-Thioguanosine monophosphate <=> S-Adenosyl-homocysteine + H+ + 6-Methylthioguanosine monophosphate (rxn11774; conditional)
H2O + Capecitabine => CO2 + 5'-Deoxy-5-fluorocytidine + 1-Pentanol (rxn12023; conditional)
H2O + H+ + 5'-Deoxy-5-fluorocytidine <=> NH3 + Doxifluridine (rxn11749; conditional)
Phosphate + H+ + Doxifluridine <=> 5-FU + 5-Deoxyribose-1-phosphate (rxn11750; conditional)
NADPH + H+ + 5-FU <=> NADP + 5-Fluorodihydrouracil (rxn11754; conditional)
H2O + 5-Fluorodihydrouracil <=> H+ + 2-Fluoro-3-ureidopropionic acid (rxn11755; conditional)
H2O + 2 H+ + 2-Fluoro-3-ureidopropionic acid => CO2 + NH3 + alpha-Fluoro-beta-alanine (rxn11756; conditional)
H2O + Irinotecan <=> H+ + SN-38 + 1,4'-Bipiperidine-1'-carboxylic acid (rxn12028; conditional)
UDPglucuronate + SN-38 <=> UDP + SN-38G (rxn11787; conditional)
H2O + NPC <=> H+ + SN-38 + 4-Amino-1-piperidinecarboxylic acid (rxn12030; conditional)
H2O + SN-38G <=> Glucuronate + SN-38 (rxn11788; conditional)
Ribose 1-phosphate + 5-FU => Phosphate + 5-Fluorouridine (rxn11757; conditional)
ATP + 5-Fluorouridine => ADP + 5-Fluorouridine monophosphate (rxn11760; conditional)
deoxyribose-1-phosphate + 5-FU => Phosphate + Floxuridine (rxn11758; conditional)
ATP + Floxuridine => ADP + 5-Fluorodeoxyuridine monophosphate (rxn11761; conditional)
PRPP + 5-FU => PPi + 5-Fluorouridine monophosphate (rxn11759; conditional)
H2O + NAD + 6-Thioinosine 5'-monophosphate <=> NADH + H+ + 6-Thioxanthine 5'-monophosphate (rxn11768; conditional)
H2O + ATP + L-Glutamine + 6-Thioxanthine 5'-monophosphate => PPi + AMP + L-Glutamate + 3 H+ + 6-Thioguanosine monophosphate (rxn11772; conditional)
H2O + 6-Thioinosine-5'-triphosphate => PPi + H+ + 6-Thioinosine 5'-monophosphate (rxn11771; conditional)
ATP + 6-Thioinosine 5'-monophosphate => ADP + 6-Thioinosine-5'-diphosphate (rxn12025; conditional)
ATP + 6-Thioinosine-5'-diphosphate => ADP + 6-Thioinosine-5'-triphosphate (rxn12026; conditional)
Acetyl-CoA + Isoniazid => CoA + N-Acetylisoniazid (rxn11776; conditional)
H2O + N-Acetylisoniazid <=> H+ + Isonicotinic acid + Acetylhydrazine (rxn11777; conditional)
Acetyl-CoA + Acetylhydrazine => CoA + Diacetylhydrazine (rxn11778; conditional)
H2O + Isoniazid <=> Hydrazine + Isonicotinic acid (rxn11779; gapfilling)
Pyruvate + Isoniazid <=> H2O + Isoniazid pyruvate (rxn11781; gapfilling)
Glycine + Isonicotinic acid <=> H2O + Isonicotinylglycine (rxn11780; gapfilling)
2-Oxoglutarate + Isoniazid <=> H2O + Isoniazid alpha-ketoglutaric acid (rxn11782; gapfilling)